RPS11 (ribosomal protein S11)
Signalling relations curated in SPIKE. Organism: Homo sapiens.

- Member of: 40S ribosomal complex (complex); Ribosomal proteins (family)
- Interacts with: RUVBL2 (IP) [PMID 17353931]; NELFCD (IP) [PMID 17353931]; NDN (IP) [PMID 17353931]; MAP3K1 (Y2H) [PMID 14743216, 17145710]; NFKB2 (Y2H) [PMID 14743216, 17145710]; DDX56 (IP) [PMID 17353931]; GRB2 (Y2H) [PMID 17145710]; MAP3K14 (Y2H) [PMID 14743216, 17145710]; MAGEB2 (IP) [PMID 17353931]; EIF1B (IP) [PMID 17353931]; RELB (Y2H) [PMID 14743216, 17145710]